Fluorescein
Danio rerio, Comparative Toxicogenomics Database, MeSH D019793

Interactions in context:
- CYP1A protein affects the metabolism of Fluorescein analog (PMID 20599672)
- CYP1B1 protein affects the metabolism of Fluorescein analog (PMID 20599672)
- CYP1D1 protein affects the metabolism of Fluorescein analog (PMID 20599672)
